Reaction class: C1b-C2a:C5a-*:O1a-O0
KEGG reaction class RC00130 (atom-type changes at the reaction centre, the different atoms and the matched atoms)

[Substrate-product pairs]
* Formaldehyde / Glycerone

[Reactions]
* D-Xylulose 5-phosphate + Formaldehyde <=> D-Glyceraldehyde 3-phosphate + Glycerone (R01440)
* alpha,beta-Dihydroxyethyl-TPP + Formaldehyde <=> Thiamin diphosphate + Glycerone (R06862)

[Pathways]
* Methane metabolism (rn00680)
* Metabolic pathways (rn01100)
* Microbial metabolism in diverse environments (rn01120)

[Orthologs]
* dihydroxyacetone synthase [EC:2.2.1.3] (K17100)
